Mir743b (MGI:MGI:3718560)
Organism: Mus musculus
Type: Gene Ontology causal activity model

Annotated activities:
- Mir743b acts causally upstream of or within cellular response to leukemia inhibitory factor [expression pattern: PMID 20439489]